DNAJA1 (Homo sapiens): relations recorded in Comparative Toxicogenomics Database
Gene-to-gene relations here were derived automatically, often by joining two papers through a shared chemical. They need not mean that one gene acts on the other.

DNAJA1 has its expression controlled by INS [PMID 28628672]; NAT10 [PMID 35877022]; PIK3CA [PMID 20453058]; RGS2 [PMID 34170685].
DNAJA1 has its state changed by OGA.
DNAJA1 is affected by 17beta-estradiol [PMID 16514628, 20106945]; 2,4,6-tribromophenol [PMID 31675489]; 2-methylcholine [PMID 21179406]; 3-isobutyl-1-methyl-7H-xanthine [PMID 28628672]; 4,4'-sulfonyldiphenol [PMID 34186270]; Arsenic Trioxide [PMID 19417148, 27829220]; Aurin [PMID 25477506]; CD437 [PMID 12958071]; Copper [PMID 24690739, 25167922]; Delta(9)-tetrahydrocannabinol [PMID 16039398, 18454173]; FR900359 [PMID 37730182]; N(alpha)-methyl-L-tryptophan [PMID 31054353]; Silver [PMID 26014281]; Zinc deficiency [PMID 18593933]; acrylamide [PMID 32763439]; afimoxifene [PMID 16514628]; aflatoxin B1 [PMID 28458013, 30157460]; arecoline [PMID 17682004]; benzo[a]pyrene [PMID 30157460]; benzo[a]pyrene diol epoxide I [PMID 26238291]; benzo[e]pyrene [PMID 30157460]; bisphenol A [PMID 30352284, 37567409]; bisphenol F [PMID 28628672, 34186270]; cadmium atom [PMID 21120746]; cadmium dichloride [PMID 24527689].
DNAJA1 is affected by caffeine [PMID 35688186]; carbamazepine [PMID 24752500]; carbonyl cyanide p-trifluoromethoxyphenylhydrazone [PMID 16039398]; celastrol [PMID 17010675]; chloropicrin [PMID 26352163]; cisplatin [PMID 21858171, 27392435]; cobalt dichloride [PMID 19320972]; copper(II) oxide [PMID 22077320]; copper(II) sulfate [PMID 19549813]; crocidolite asbestos [PMID 25351596]; cyclosporin A [PMID 20106945]; deoxynivalenol [PMID 33890134]; dexamethasone [PMID 28628672]; diclofenac [PMID 24752500]; dicrotophos [PMID 28302478]; dioxygen [PMID 24236059]; disulfiram [PMID 24690739]; doxorubicin [PMID 16579640, 30261314]; enzyme inhibitor [PMID 23301498]; fulvestrant [PMID 16514628, 31601247]; gedunin [PMID 17010675]; hydrogen peroxide [PMID 20044591]; hydroquinone [PMID 15452088]; indometacin [PMID 28628672]; isobutanol [PMID 29432896].
DNAJA1 is affected by ivermectin [PMID 32959892]; leflunomide [PMID 28988120]; methapyrilene [PMID 30157460]; methylparaben [PMID 31745603]; naphthoquinone [PMID 23811387]; niclosamide [PMID 36318118]; organoselenium compound [PMID 25167922]; paracetamol [PMID 11743745, 21420995]; piroxicam [PMID 21858171]; potassium dichromate [PMID 18332044]; pravastatin [PMID 20884875]; quercetin [PMID 21632981]; raloxifene hydrochloride [PMID 16514628]; ribonucleotide; sarin [PMID 19522546]; silicon dioxide [PMID 25351596]; silver(1+) nitrate [PMID 22831968]; sodium arsenite [PMID 28589171]; thapsigargin [PMID 22378314]; thiostrepton [PMID 22321511]; troglitazone [PMID 19631733]; tunicamycin [PMID 22378314]; urethane [PMID 28818685]; valproic acid [PMID 17292431, 25979313]; zinc pyrithione [PMID 19809895, 21424779].